Koduru2022 - Lactobacillus salivarius ATCC 11741 (BioModels MODEL2210190008): genome-scale metabolic model of Ligilactobacillus salivarius DSM 20555 = ATCC 11741
Publication: PMID 36476869, PMID 36476869
GEM reconstruction for Lactobacillus salivarius ATCC 11741

The model has 1042 reactions, 875 metabolites and 591 genes. Metabolites by compartment: cytoplasm 732, extracellular 143.

Subsystems (reactions, genes):
- Transport reactions: 156, 102
- Exchange: 136, 0
- Purine and pyrimidine metabolism: 134, 70
- Vitamin compounds metabolism: 86, 61
- Fatty acid biosynthesis: 69, 16
- Alternate carbon metabolism: 54, 56
- Not in pathways: 47, 53
- Glycerophospholipid metabolism: 28, 30
- Glycolysis / Gluconeogenesis: 27, 23
- Cysteine and methionine metabolism: 25, 18
- Aminoacyl-tRNA biosynthesis: 24, 29
- Terpenoid compounds metabolism: 22, 17
- Pyruvate metabolism: 21, 22
- Starch and sucrose metabolism: 21, 14
- Lysine biosynthesis: 19, 14
- Alanine, aspartate and glutamate metabolism: 19, 22
- Phenylalanine, tyrosine and tryptophan biosynthesis: 19, 10
- Peptidoglycan biosynthesis: 17, 15
- Butanoate metabolism: 13, 12
- Pentose phosphate pathway: 13, 16
- Glycine, serine and threonine metabolism: 12, 12
- Heterolactic fermentation: 10, 13
- Arginine and proline metabolism: 10, 10
- Valine, leucine and isoleucine degradation: 8, 8
- Polyketide sugar unit biosynthesis: 7, 7
- Other amino acid metabolism: 6, 5
- Oxidative phosphorylation: 6, 15
- Propanoate metabolism: 6, 4
- Glutathione metabolism: 5, 4
- Valine, leucine and isoleucine biosynthesis: 4, 2
- Lipoteichoic acid biosynthesis: 4, 10
- Citrate cycle: 4, 4
- Benzoate degradation: 3, 2
- Wall teichoic acid biosynthesis: 3, 6
- Biomass synthesis: 3, 0
- Histidine metabolism: 1, 1

Biomass reaction biomass equation LPL specific: 1.8997 Carbohydrate + 0.03176 DNA + 6.722e-05 LTA + 3.4043 Protein + 0.15068 RNA + 39.12 ATP + 1e-05 Biotin + 1.8e-05 Cardiolipin + 0.0002 Coenzyme A + 39.1 H2O + 0.000164 1 lysyl phosphatidyl glycerol + 0.0002 Nicotinamide adenine dinucleotide + 0.14313 peptido_LSA + 0.000625 phosphatydiylglycerol + 1e-05 5,6,7,8-Tetrahydrofolate + 1e-05 Thiamine diphosphate + 0.0002 Undecaprenyl diphosphate => 39.1 ADP + 39.1 H+ + 39.1 Phosphate

Biomass reaction protein synthesis_LSA belonging to biomass version 6.0: 0.097188 L-Alanyl-tRNA(Ala) + 0.040061 L-Arginyl-tRNA(Arg) + 0.043061 L-Asparaginyl-tRNA(Asn) + 0.073723 L-Aspartyl-tRNA(Asp) + 0.306 ATP + 0.003966 L-Cysteinyl-tRNA(Cys) + 0.036055 L-Glutaminyl-tRNA(Gln) + 0.073377 L-Glutamyl-tRNA(Glu) + 0.080701 Glycyl-tRNA(Gly) + 2 GTP + 2.306 H2O + 0.020965 L-Histidyl-tRNA(His) + 0.060403 L-Isoleucyl-tRNA(Ile) + 0.077522 L-Leucyl-tRNA(Leu) + 0.069067 L-Lysine-tRNA (Lys) + 0.027099 L-Methionyl-tRNA (Met) + 0.033002 L-Phenylalanyl-tRNA(Phe) + 0.037302 L-Prolyl-tRNA(Pro) + 0.04622 L-Seryl-tRNA(Ser) + 0.057541 L-Threonyl-tRNA(Thr) + 0.007423 L-Tryptophanyl-tRNA(Trp) + 0.030318 L-Tyrosyl-tRNA(Tyr) + 0.085002 L-Valyl-tRNA(Val) => Protein + 0.306 ADP + 2 GDP + 2.306 H+ + 2.306 Phosphate + 0.097188 tRNA(Ala) + 0.040061 tRNA(Arg) + 0.043061 tRNA(Asn) + 0.073723 tRNA(Asp) + 0.003966 tRNA(Cys) + 0.109432 tRNA (Glu) + 0.080701 tRNA(Gly) + 0.020965 tRNA(His) + 0.060403 tRNA(Ile) + 0.077522 tRNA(Leu) + 0.069067 tRNA(Lys) + 0.027099 tRNA(Met) + 0.033002 tRNA(Phe) + 0.037302 tRNA(Pro) + 0.04622 tRNA(Ser) + 0.057541 tRNA(Thr) + 0.007423 tRNA(Trp) + 0.030318 tRNA(Tyr) + 0.085002 tRNA(Val)